Pathway figure: Activation of NFKB-dependent cytokine production through lipid peroxidation
Paper: Redox homeostasis: The Golden Mean of healthy living. Fulvio Ursini, et al. Redox Biol. 2016 Aug;8:205-215. PMC4732014, Fig. 4
Candidate Homo sapiens genes, from OCR of the figure and alias matching: PC, CA2, SMPD1, CAT

Caption: Activation of NF-κB-dependent cytokine production through lipid peroxidation. When non-cytotoxic levels of iron-laden particles interact with macrophages, the resulting lipid peroxidation in the area of the plasma membrane with which the particle interacts, produces a stress response that activates NF-κB and pro-inflammatory cytokine production. Lipid raft disruption caused by minor lipid peroxidation, results in the release of calcium from annexin 6 leading to the activation of phosphatidylcholine specific phospholipase C (PC-PLC) activation that produces diacylglycerol (DAG). DAG then activates acidic sphingomyelinase (ASM) that produces ceramide. Ceramide then activates ceramide-activated protein kinase (CAPK), which phosphorylates IκB allowing NF-κB to migrate to the nucleus. The PC-PLC-dependent pathway can also be stimulated by endotoxin, again representing a non-physiological stress response , .
